Ara4N-lipid-A biosynthetic pathway (ECOLI)
GO-CAM causal activity model. Organism: Escherichia coli K-12.

Activities in causal order:
1. UDP-4-amino-4-deoxy-L-arabinose:2-oxoglutarate transaminase activity, enabled by ArnB [PMID 12704196]
   UDP-beta-L-threo-pentopyranos-4-ulose(2-) => UDP-4-amino-4-deoxy-beta-L-arabinopyranose(1-) [PMID 12704196]
   part of: beta-L-Ara4N-lipid A biosynthetic process [PMID 17928292]
2. UDP-glucuronate decarboxylase activity, enabled by ArnA [PMID 23072385]
   UDP-alpha-D-glucuronate(3-) => UDP-beta-L-threo-pentopyranos-4-ulose(2-) [PMID 23072385]
   part of: UDP-4-deoxy-4-formamido-beta-L-arabinopyranose biosynthetic process (part of beta-L-Ara4N-lipid A biosynthetic process) [PMID 11706007]
3. UDP-glucose 6-dehydrogenase activity, enabled by Ugd [PMID 12851388]
   UDP-D-glucose (located in cytoplasm) => UDP-alpha-D-glucuronate(3-) [PMID 12851388]
   part of: beta-L-Ara4N-lipid A biosynthetic process [PMID 17928292]
4. UDP-4-amino-4-deoxy-L-arabinose formyltransferase activity, enabled by ArnA [PMID 15807526]
   UDP-4-amino-4-deoxy-beta-L-arabinopyranose(1-) => UDP-4-deoxy-4-formamido-beta-L-arabinopyranose(2-) [PMID 15807526]
   part of: UDP-4-deoxy-4-formamido-beta-L-arabinopyranose biosynthetic process (part of beta-L-Ara4N-lipid A biosynthetic process) [PMID 11706007]
5. undecaprenyl-phosphate 4-deoxy-4-formamido-L-arabinose transferase activity, enabled by ArnC [PMID 15695810]
   UDP-4-deoxy-4-formamido-beta-L-arabinopyranose(2-) => 4-deoxy-4-formamido-alpha-L-arabinopyranosyl ditrans,polycis-undecaprenyl phosphate(1-) [PMID 15695810]
   part of: beta-L-Ara4N-lipid A biosynthetic process [PMID 17928292]
6. undecaprenyl-phosphate 4-deoxy-4-formamido-L-arabinose transferase activity, enabled by ArnD [GO_REF:000024]
   4-deoxy-4-formamido-alpha-L-arabinopyranosyl ditrans,polycis-undecaprenyl phosphate(1-) => 4-amino-4-deoxy-alpha-L-arabinopyranosyl ditrans,polycis-undecaprenyl phosphate [GO_REF:000024]
   part of: response to antibiotic (part of beta-L-Ara4N-lipid A biosynthetic process) [PMID 17928292]
7. carbohydrate derivative transmembrane transporter activity, enabled by ArnE [PMID 17928292]
   input: 4-amino-4-deoxy-alpha-L-arabinopyranosyl ditrans,polycis-undecaprenyl phosphate [PMID 17928292]
   occurs in: plasma membrane [PMID 15919996]
   part of: beta-L-Ara4N-lipid A biosynthetic process [PMID 17928292]
   is causally upstream of, positive effect (+) transmembrane transporter activity [GO_REF:0000033]; step 8 (ArnF carbohydrate derivative transmembrane transporter activity) [PMID 17928292]
8. carbohydrate derivative transmembrane transporter activity, enabled by ArnF [PMID 17928292]
   occurs in: plasma membrane [PMID 15919996]
   output: 4-amino-4-deoxy-alpha-L-arabinopyranosyl ditrans,polycis-undecaprenyl phosphate zwitterion [PMID 17928292]
   part of: beta-L-Ara4N-lipid A biosynthetic process [PMID 17928292]
9. pentosyltransferase activity, enabled by ArnT [PMID 17928292]
   4-amino-4-deoxy-alpha-L-arabinopyranosyl ditrans,polycis-undecaprenyl phosphate zwitterion => beta-L-Ara4N-lipid A (located in periplasmic side of plasma membrane) [PMID 17928292]
   occurs in: plasma membrane [PMID 15919996]
   part of: beta-L-Ara4N-lipid A biosynthetic process [PMID 17928292]

Gene products: ArnA, ArnB, ArnC, ArnD, ArnE, ArnF, ArnT, Ugd